MNXR206872: reaction in the MetaNetX namespace

Reaction: diglyceride + Sm (D18:0/24:0), Sphingomyelin = N-acylsphingosine + Phosphatidylcholine
Not balanced or not checked.
Compounds:
- diglyceride (MNXM1560580; vmhM:dag_hs), C47H68O5, charge 0, SMILES CCC=CCC=CCC=CCC=CCC=CCC=CCCC(=O)OCC(CO)OC(=O)CCC=CCC=CCC=CCC=CCC=CCC=CCC
- Sm (D18:0/24:0), Sphingomyelin (MNXM744900; biggM:sphmyln1824_hs), C47H98N2O6P, charge 1, SMILES CCCCCCCCCCCCCCCCCCCCCCCC(=O)NC(COP(=O)(O)OCC[N+](C)(C)C)C(O)CCCCCCCCCCCCCCC
- N-acylsphingosine (MNXM1563937; vmhM:crm_hs), C19H36NO3*, charge 0, SMILES [*]C(=O)N[C@@H](CO)[C@H](O)/C=C/CCCCCCCCCCCCC
- Phosphatidylcholine (MNXM1564056; vmhM:pchol_hs), C10H18NO8P*2, charge 0, SMILES [*]C(=O)OCC(COP(=O)([O-])OCC[N+](C)(C)C)OC([*])=O

The same reaction in each source database:
- VMH SMS14: Phosphatidylcholine + N-acylsphingosine => diglyceride + Sm (D18:0/24:0), Sphingomyelin
